MNXR201181: reaction in the MetaNetX namespace

Reaction: diphosphate + picolinal + NADP(+) + AMP = picolinate + H(+) + ATP + NADPH
Mass and charge balanced.
Compounds:
- diphosphate (MNXM11; chebi:33019), HO7P2, charge -3, SMILES [H]OP(=O)([O-])OP(=O)([O-])[O-]
- picolinal (MNXM35437; chebi:73012), C6H5NO, charge 0, SMILES O=CC1=CC=CC=N1
- NADP(+) (MNXM5; chebi:58349), C21H25N7O17P3, charge -3, SMILES NC(=O)C1=CC=C[N+]([C@@H]2O[C@H](COP(=O)([O-])OP(=O)([O-])OC[C@H]3O[C@@H](N4C=NC5=C4N=CN=C5N)[C@H](OP(=O)([O-])[O-])[C@@H]3O)[C@@H](O)[C@H]2O)=C1
- AMP (MNXM728294; chebi:456215), C10H12N5O7P, charge -2, SMILES NC1=NC=NC2=C1N=CN2[C@@H]1O[C@H](COP(=O)([O-])[O-])[C@@H](O)[C@H]1O
- picolinate (MNXM12691; chebi:38184), C6H4NO2, charge -1, SMILES O=C([O-])C1=CC=CC=N1
- H(+) (MNXM1; mnx:PROTON), H, charge 1, SMILES [H+]
- ATP (MNXM3; chebi:30616), C10H12N5O13P3, charge -4, SMILES NC1=NC=NC2=C1N=CN2[C@@H]1O[C@H](COP(=O)([O-])OP(=O)([O-])OP(=O)([O-])[O-])[C@@H](O)[C@H]1O
- NADPH (MNXM738702; chebi:57783), C21H26N7O17P3, charge -4, SMILES NC(=O)C1=CN([C@@H]2O[C@H](COP(=O)([O-])OP(=O)([O-])OC[C@H]3O[C@@H](N4C=NC5=C4N=CN=C5N)[C@H](OP(=O)([O-])[O-])[C@@H]3O)[C@@H](O)[C@H]2O)C=CC1

The same reaction in each source database:
- Rhea 68908: picolinate + NADPH + ATP + H(+) = picolinal + AMP + diphosphate + NADP(+)
